Organism: Mesorhizobium japonicum (strain LMG 29417 / CECT 9101 / MAFF 303099) (Mesorhizobium loti (strain MAFF 303099))

Sub-pathway: L-isoleucine from 2-oxobutanoate
Step 2 of 4: Ketol-acid reductoisomerase (NADP(+)), gene ilvC (mll1405), UniProt Q98KM7, EC 1.1.1.86
  (2R)-2,3-dihydroxy-3-methylbutanoate + NADP(+) = (2S)-2-acetolactate + NADPH + H(+) [RHEA:22068]
  (2R,3R)-2,3-dihydroxy-3-methylpentanoate + NADP(+) = (S)-2-ethyl-2-hydroxy-3-oxobutanoate + NADPH + H(+) [RHEA:13493]
  Cofactors: Mg(2+)
  Evidence for the pathway: by sequence model
Step 3 of 4: Dihydroxy-acid dehydratase 1, gene ilvD1 (mlr5361), UniProt Q98BZ8, EC 4.2.1.9
  (2R)-2,3-dihydroxy-3-methylbutanoate => 3-methyl-2-oxobutanoate + H2O [RHEA:24809]
  (2R,3R)-2,3-dihydroxy-3-methylpentanoate => (S)-3-methyl-2-oxopentanoate + H2O [RHEA:27694]
  Cofactors: [2Fe-2S] cluster, Mg(2+)
  Function: Functions in the biosynthesis of branched-chain amino acids. Catalyzes the dehydration of (2R,3R)-2,3-dihydroxy-3-methylpentanoate (2,3-dihydroxy-3-methylvalerate) into 2-oxo-3-methylpentanoate (2-oxo-3-methylvalerate) and of (2R)-2,3-dihydroxy-3-methylbutanoate (2,3-dihydroxyisovalerate) into 2-oxo-3-methylbutanoate (2-oxoisovalerate), the penultimate precursor to L-isoleucine and L-valine, respectively.
  Evidence for the pathway: by sequence model
Step 3 of 4: Dihydroxy-acid dehydratase 2, gene ilvD2 (mll1102), UniProt Q98LB3, EC 4.2.1.9
  (2R)-2,3-dihydroxy-3-methylbutanoate => 3-methyl-2-oxobutanoate + H2O [RHEA:24809]
  (2R,3R)-2,3-dihydroxy-3-methylpentanoate => (S)-3-methyl-2-oxopentanoate + H2O [RHEA:27694]
  Cofactors: [2Fe-2S] cluster, Mg(2+)
  Evidence for the pathway: by sequence model

Pathway: L-isoleucine biosynthesis (amino-acid biosynthesis) in Mesorhizobium japonicum (strain LMG 29417 / CECT 9101 / MAFF 303099) (Mesorhizobium loti (strain MAFF 303099)).
